microRNA: hsa-miR-1294
Species: Homo sapiens
Database: DIANA-TarBase

Experimentally supported targets (76):
- IGF1R (insulin like growth factor 1 receptor)
- BAZ2A (bromodomain adjacent to zinc finger domain 2A)
- PICALM (phosphatidylinositol binding clathrin assembly protein)
- ZBTB37 (zinc finger and BTB domain containing 37)
- SEC24A (SEC24 homolog A, COPII component)
- LARP4 (La ribonucleoprotein 4)
- ZNF585A (zinc finger protein 585A)
- NPRL2 (NPR2 like, GATOR1 complex subunit)
- SPRING1 (SREBF pathway regulator in golgi 1)
- EP300 (EP300 lysine acetyltransferase)
- ACTG1 (actin gamma 1)
- SHOC2 (SHOC2 leucine rich repeat scaffold protein)
- S100PBP (S100P binding protein)
- ABHD17B (abhydrolase domain containing 17B, depalmitoylase)
- LCOR (ligand dependent nuclear receptor corepressor)
- OXA1L (OXA1L mitochondrial inner membrane insertase)
- NF1 (neurofibromin 1)
- PTBP3 (polypyrimidine tract binding protein 3)
- LANCL1 (LanC like glutathione S-transferase 1)
- SMARCAD1 (SNF2 related chromatin remodeling ATPase with DExD box 1)
- SMAP1 (small ArfGAP 1)
- HIVEP2 (HIVEP zinc finger 2)
- SPRED1 (sprouty related EVH1 domain containing 1)
- ATP13A3 (ATPase 13A3)
- VAPB (VAMP associated protein B and C)
- AREL1 (apoptosis resistant E3 ubiquitin protein ligase 1)
- MIMS1 (mitochondrial inner membrane structural 1)
- CHIC1 (cysteine rich hydrophobic domain 1)
- MTREX (Mtr4 exosome RNA helicase)
- KPNA6 (karyopherin subunit alpha 6)
- CMKLR1 (chemerin chemokine-like receptor 1)
- CBL (Cbl proto-oncogene)
- GOLGA3 (golgin A3)
- CEP350 (centrosomal protein 350)
- RBPJ (recombination signal binding protein for immunoglobulin kappa J region)
- TTC8 (tetratricopeptide repeat domain 8)
- MTX3 (metaxin 3)
- RIC1 (RIC1 partner of RAB6A GEF complex)
- ZNF717 (zinc finger protein 717)
- SKIL (SKI like proto-oncogene)
- RLF (RLF zinc finger)
- TACC1 (transforming acidic coiled-coil containing protein 1)
- EMG1 (EMG1 N1-specific pseudouridine methyltransferase)
- SESN1 (sestrin 1)
- ZNF776 (zinc finger protein 776)
- CDCA4 (cell division cycle associated 4)
- ALMS1 (ALMS1 centrosome and basal body associated protein)
- DNTTIP1 (deoxynucleotidyltransferase terminal interacting protein 1)
- ZNF107 (zinc finger protein 107)
- UBE3B (ubiquitin protein ligase E3B)
- LLPH (LLP homolog, long-term synaptic facilitation factor)
- ZNF189 (zinc finger protein 189)
- CCDC71L (coiled-coil domain containing 71 like)
- VMA21 (vacuolar ATPase assembly factor VMA21)
- GRINA (glutamate ionotropic receptor NMDA type subunit associated protein 1)
- GBA2 (glucosylceramidase beta 2)
- ZNF460 (zinc finger protein 460)
- CLNK (cytokine dependent hematopoietic cell linker)
- ASMTL (acetylserotonin O-methyltransferase like)
- STING1 (stimulator of interferon response cGAMP interactor 1)
- HSD17B12 (hydroxysteroid 17-beta dehydrogenase 12)
- PRDM4 (PR/SET domain 4)
- RAB39B (RAB39B, member RAS oncogene family)
- SOD2 (superoxide dismutase 2)
- IRGQ (immunity related GTPase Q)
- TTF1 (transcription termination factor 1)
- DPP9 (dipeptidyl peptidase 9)
- ERN1 (endoplasmic reticulum to nucleus signaling 1)
- MYC (MYC proto-oncogene, bHLH transcription factor)
- HNRNPC (heterogeneous nuclear ribonucleoprotein C)
- TMEM97 (transmembrane protein 97)
- ZNF749 (zinc finger protein 749)
- WARS1 (tryptophanyl-tRNA synthetase 1)
- FBXW5 (F-box and WD repeat domain containing 5)
- LNPEP (leucyl and cystinyl aminopeptidase)
- DOCK9 (dedicator of cytokinesis 9)
